AMP + Pyrophosphate = Adenine + D-5-Phospho-ribosyl 1-diphosphate ( Purine nucleotides and Nucleosides metabolism )

Organism: Homo sapiens
Source: INOH (Pathway Commons 12) MI0036687

Steps:

Step 1: Transference
Adenine + D-5-Phospho-ribosyl 1-diphosphate <=> AMP + Pyrophosphate
Takes place in: cell
Catalysed by: HPRT1
Where:
  D-5-Phospho-ribosyl 1-diphosphate = 5-O-phosphono-alpha-D-ribofuranosyl diphosphate
Follows, from another pathway: Adenosine + Orthophosphate = Adenine + D-Ribose 1-phosphate ( Purine nucleotides and Nucleosides metabolism ); Deoxy-adenosine + Orthophosphate = 2-Deoxy-D-ribose 1-phosphate + Adenine ( Purine nucleotides and Nucleosides metabolism ); ATP + AMP = 2 ADP ( Purine nucleotides and Nucleosides metabolism ); Adenylo-succinic acid = AMP + Fumaric acid ( Purine nucleotides and Nucleosides metabolism )

Genes (1): HPRT1